IFN signaling pathway and different ways that the virus interferes with this pathway
An update on enterovirus 71 infection and interferon type I response. Mojtaba Rasti, et al. Rev Med Virol. 2019 Jan;29(1):e2016. PMC7169063, F2

IFN signaling pathway and different ways that the virus interferes with this pathway. Downregulation: the long line with a small line at the end; inhibition of phosphorylation: the long line with a black circle at the end; scissor shape: cleavage by protease; EV71: enterovirus 71 infection. Attachment of IFN type 1 to IFNR1 and IFNR2 results in phosphorylation and activation of two adaptors called JNK1 and TYK2. The phosphorylation of these two proteins causes activation of STAT1 and STAT2 adaptors which form a complex with IRF9 and KPNA1, with the complex being called ISGF3. As can be seen in this image, STAT1 has a residue (a nuclear localization signal) which is recognized by KPNA1. This attachment induces translocation of ISGF3 to the nucleus and induces ISG's promoter. 2A protease can suppress the pathway by interacting with IFNR1, and 3C protease can cleave IRF9 and inhibit formation of ISGF3. EV71 infection can also inhibit phosphorylation of JNK1, TYK2, STAT1, and STAT2 which has been suggested in some studies. One of the latest reports found new mechanisms through which EV71 infection causes downregulation of KPNA1 in a caspase 3‐dependent manner and inhibits translocation of ISGF3 to nucleus

Possible Homo sapiens genes, matched automatically to the figure's text: TYK2, STAT2, IRF9
Possible Mus musculus genes, matched automatically to the figure's text: Ifna, Tyk2, Stat2, Irf9
